EC 5.3.1.6: ribose-5-phosphate isomerase (BRENDA) (part 2 of 4)
Reaction: D-ribose 5-phosphate = D-ribulose 5-phosphate

Metals and ions:
- 1 mM Co2+, Mn2+, Mg2+, Ni2+, Zn2+, Ca2+, Cu2+, and EDTA do not influence enzyme activity; Pseudothermotoga lettingae [Feng 2013]
- enzyme is not metal-dependent; Trypanosoma cruzi [Stern 2007]
- no activation by mono- or divalent cations; Acetivibrio thermocellus [Park 2007]
- not affected by metal ions; Clostridioides difficile [Yeom 2010b]
- not effected by metal ions; Thermotoga maritima [Yeom 2010b]
- salinity shock causes decline in activity; Macrotyloma uniflorum [Sudhakar 1997]
- the enzyme is not activated by monovalent or divalent cations; Streptococcus pneumoniae [Park 2011]
- Co2+ (activates); Cyberlindnera jadinii [Horitsu 1978]
- Mg2+ (activates); Cyberlindnera jadinii [Horitsu 1978]

Activators (+):
- 2-mercaptoethanol (stimulates); Thiobacillus thioparus, [Bacillus] caldolyticus [Middaugh 1976, MacElroy 1982]
- EDTA (stimulates); Thiobacillus thioparus, [Bacillus] caldolyticus [Middaugh 1976, MacElroy 1982]

Inhibitors (-):
- EDTA is not inhibitory; Acetivibrio thermocellus [Park 2007]
- enzyme is not affected by metal ions and not inhibited by EDTA; Clostridioides difficile [Yeom 2010a]
- not inhibited by EDTA; Clostridioides difficile, Thermotoga maritima [Yeom 2010b]
- substrate-derived enzyme inhibitor design and synthesis of analogues of the 6-carbon high-energy intermediate postulated for the D-allose 6-phosphate to D-allulose 6-phosphate isomerization reaction, overview; Escherichia coli, Mycobacterium tuberculosis [Mariano 2009]
- (2R,3S)-3-hydroxy-1-(6-oxo-1,4,5,6-tetrahydropyridazine-3-carbonyl)pyrrolidine-2-carboxylic acid (inhibitor identified by in silico analysis, shows best docking score of -12.735 forming six hydrogen bonds and one salt bridge); Trypanosoma cruzi [de V. C. Sinatti 2017]
- 3'-AMP; Cyberlindnera jadinii [Horitsu 1976, Horitsu 1978]
- 3'-CMP; Cyberlindnera jadinii [Horitsu 1976]
- 3'-GMP; Cyberlindnera jadinii [Horitsu 1976]
- 3'-UMP; Cyberlindnera jadinii [Horitsu 1976]
- 3-phosphoglycerate; Pisum sativum [Skrukrud 1991b]
- 4-deoxy-4-phosphonomethyl-D-erythronate (stable and potent competitive inhibitor); Spinacia oleracea [Burgos 2004a]
- 4-phospho-D-erythronamide (competitive); Spinacia oleracea [Burgos 2004b]
- 4-phospho-D-erythronate; Mycobacterium tuberculosis, Trypanosoma cruzi [Roos 2005, Stern 2007]
- 4-phospho-D-erythronhydrazide; Trypanosoma cruzi [Stern 2007]
- 4-phospho-D-erythronohydrazide (competitive); Spinacia oleracea [Burgos 2004b]
- 4-phospho-D-erythronohydroxamic acid (competitive); Trypanosoma cruzi [Stern 2007]
- 4-phosphoerythronate (strong competitive); Spinacia oleracea [Woodruff 1979]
- 4-phosphono-D-erythronate; Spinacia oleracea [Burgos 2004b]
- 4-phosphono-D-erythronohydroxamate; Mycobacterium tuberculosis [Roos 2005]
- 4-phosphono-D-erythronohydroxamic acid (competitive); Spinacia oleracea [Burgos 2004b]
- 5'-AMP; Cyberlindnera jadinii [Horitsu 1978]
- 5'-AMP (competitive); Cyberlindnera jadinii [Horitsu 1976]
- 5'-CMP; Cyberlindnera jadinii [Horitsu 1976]
- 5'-GMP; Cyberlindnera jadinii [Horitsu 1976]
- 5'-UMP; Cyberlindnera jadinii [Horitsu 1976]
- 5-deoxy-5-phospho-D-ribonohydroxamate; Mycobacterium tuberculosis [Roos 2008]
- 5-deoxy-5-phospho-D-ribonohydroxamic acid (competitive and selective inhibitor of type B ribose-5-phosphate isomerase from Mycobacterium tuberculosis); Mycobacterium tuberculosis [Burgos 2005]
- 5-deoxy-5-phospho-D-ribonohydroxamic acid (weak); Spinacia oleracea [Burgos 2005]
- 5-phospho-D-ribonamide; Escherichia coli, Mycobacterium tuberculosis [Mariano 2009]
- 5-phospho-D-ribonate (competitive inhibitor of a Rpi, displays specific inhibition of Mycobacterium tuberculosis RpiB versus Escherichia coli RpiB, inhibition kinetics, overview); Escherichia coli [Mariano 2009]
- 5-phospho-D-ribonate (very strong competitive inhibitor of a Rpi, specific inhibition of Mycobacterium tuberculosis RpiB versus Escherichia coli RpiB, inhibition kinetics, overview); Mycobacterium tuberculosis [Mariano 2009]
- 5-phospho-D-ribonohydroxamic acid; Trypanosoma cruzi, Escherichia coli, Mycobacterium tuberculosis [Stern 2007, Mariano 2009]
- 6-phosphogluconate; [Bacillus] caldolyticus, Escherichia coli, Thiobacillus thioparus [MacElroy 1982]
- 6-phosphogluconate (competitive); Cyberlindnera jadinii [Horitsu 1976]
- 6-phosphogluconate (noncompetitive); Pisum sativum [Skrukrud 1991b]
- 6-phosphogluconate (temperature-dependent inhibition); [Bacillus] caldolyticus, Thiobacillus thioparus [Middaugh 1976]
- [(2R,3S,4R,5R,6S)-3,4,5,6-tetrahydroxyoxan-2-yl]methyl hydrogen sulfate (inhibitor identified by in silico analysis, second best hit with dock-ing score of -11.927 and is predict to make eight hydrogenbonds, two electrostatic interactions and one possible pi-pi interaction); Trypanosoma cruzi [de V. C. Sinatti 2017]
- Ag+ (1 mM); [Bacillus] caldolyticus, Thiobacillus thioparus [Middaugh 1976]
- AMP; [Bacillus] caldolyticus, Escherichia coli, Thiobacillus thioparus [MacElroy 1982]
- AMP (10 mM); Rhodospirillum rubrum [MacElroy 1982]
- AMP (temperature-dependent inhibition); [Bacillus] caldolyticus, Thiobacillus thioparus [Middaugh 1976]
- arabinose 5-phosphate; Spinacia oleracea, Escherichia coli [Jung 2000, Zhang 2003]
- arabinose 5-phosphate (RpiA binds arabinose 5-phosphate located at the opening of the active site, the sugar ring of the inhibitor interacts with the Asp4, Lys7, Ser30, Asp118, and Lys121 residues, the phosphate group of arabinose 5-phosphate interacts with two water molecules, W51 and W82, binding mode of inhibitor, overview); Vibrio vulnificus [Kim 2009]
- citrate (10 mM); Rhodospirillum rubrum [MacElroy 1982]
- Co2+ (1 mM); [Bacillus] caldolyticus, Thiobacillus thioparus [Middaugh 1976]
- D-5-Phosphoribonic acid; Spinacia oleracea [Woodruff 1979]
- D-Allose 6-phosphate; Mycobacterium tuberculosis [Roos 2008]
- D-Allose 6-phosphate (weak competitive inhibitor); Trypanosoma cruzi [Stern 2011]
- D-allulose 6-phosphate; Mycobacterium tuberculosis [Roos 2008]
- D-arabinose 5-phosphate; Thermus thermophilus [Hamada 2003]
- D-arabinose 5-phosphate (effective); Spinacia oleracea [Jung 2000]
- EDTA; Cyberlindnera jadinii [Horitsu 1976, Horitsu 1978]
- erythrose 4-phosphate (competitive); Pisum sativum [Skrukrud 1991b]
- fructose 6-phosphate; Escherichia coli [MacElroy 1982]
- glyceraldehyde 3-phosphate (competitive); Pisum sativum [Skrukrud 1991b]
- Hg2+; Cyberlindnera jadinii [Horitsu 1978]
- iodoacetamide; Cyberlindnera jadinii, Bos taurus [Domagk 1973, Domagk 1984]
- iodoacetamide (5 mM, complete inhibition); Trypanosoma cruzi [Stern 2007]
- iodoacetate; Mycobacterium tuberculosis [Roos 2004]
- iodoacetate (1.25 mM, 100% loss of ribosephosphate isomerase B, no effect on ribosephosphate isomerase A); Escherichia coli [Essenberg 1975]
- iodoacetic acid (suicide inhibitor); Coccidioides immitis [Edwards 2011]
- Mg2+ (0.01 M); [Bacillus] caldolyticus, Thiobacillus thioparus [Middaugh 1976]
- Mg2+ (MgCl2, noncompetitive); Pisum sativum [Skrukrud 1991b]
- Mn2+ (slight inhibition of enzyme form I and II, strong inhibition of enzyme form III); Cyberlindnera jadinii [Horitsu 1978]
- N-(5-phospho-D-ribonoyl)-gamma-aminobutanoate; Escherichia coli, Mycobacterium tuberculosis [Mariano 2009]
- N-(5-phospho-D-ribonoyl)-glycine; Mycobacterium tuberculosis [Mariano 2009]
- N-(5-phospho-D-ribonoyl)-glycine (poor inhibition with substrate D-ribose 5-phosphate, no inhibition with substrate D-allose 5-phosphate); Escherichia coli [Mariano 2009]
- N-(5-phospho-D-ribonoyl)-hydrazine; Escherichia coli, Mycobacterium tuberculosis [Mariano 2009]
- N-(5-phospho-D-ribonoyl)-methylamine; Escherichia coli, Mycobacterium tuberculosis [Mariano 2009]
- NAD+ (10 mM); Rhodospirillum rubrum [MacElroy 1982]
- NEM; Cyberlindnera jadinii, Bos taurus [Domagk 1973, Domagk 1984]
- organic mercurials; Bos taurus, Cyberlindnera jadinii [Domagk 1975a, Domagk 1975b]
- PCMB; Cyberlindnera jadinii, Bos taurus [Domagk 1973, Domagk 1984]
- Phenylmercuriacetate (reversible by 0.02-10 mM 2-mercaptoethanol, and by 10 mM Cys); [Bacillus] caldolyticus, Thiobacillus thioparus [Middaugh 1976]
- phosphate; Escherichia coli [Zhang 2003]
- phosphate (competitive); Spinacia oleracea [Jung 2000]
- phosphate (weak); Mycobacterium tuberculosis [Roos 2004]
- ribulose diphosphate (1.0 mM, strong); Rhodospirillum rubrum [MacElroy 1982]
- sedoheptulose bisphosphate (competitive); Pisum sativum [Skrukrud 1991b]
- Sodium mersalyl (reversible by 2-mercaptoethanol, 0.02-10 mM, and by Cys, 10 mM); [Bacillus] caldolyticus, Thiobacillus thioparus [Middaugh 1976]
- Sodium salt of 2-(ethylmercurimercapto)-benzoxazole-5-carboxylic acid; Cyberlindnera jadinii, Bos taurus [Domagk 1973, Domagk 1984]
- sulfhydryl reagents; Bos taurus, Cyberlindnera jadinii [Domagk 1975a, Domagk 1975b]
- Xylulose 5-phosphate; Spinacia oleracea [Jung 2000]
- Zn2+ (0.01 M); [Bacillus] caldolyticus, Thiobacillus thioparus [Middaugh 1976]

Ki:
- 0.009 mM for 5-phospho-D-ribonate (pH 7.5, 37°C, RpiB, substrate is D-ribose 5-phosphate); Mycobacterium tuberculosis [Mariano 2009]
- 0.028 mM for 4-phosphono-D-erythronate (25°C, pH 7.5); Spinacia oleracea [Burgos 2004b]
- 0.029 mM for 4-phosphono-D-erythronohydroxamic acid (25°C, pH 7.5); Spinacia oleracea [Burgos 2004b]
- 0.04 mM for 5-phospho-D-ribonamide (pH 7.5, 37°C, RpiB, substrate is D-ribose 5-phosphate); Mycobacterium tuberculosis [Mariano 2009]
- 0.057 mM for 4-phosphono-D-erythronohydroxamate; Mycobacterium tuberculosis [Roos 2005]
- 0.07 mM for 5-phospho-D-ribonamide (pH 7.5, 37°C, RpiB, substrate is D-ribose 5-phosphate); Escherichia coli [Mariano 2009]
- 0.074 mM for 4-deoxy-4-phosphonomethyl-D-erythronate (25°C); Spinacia oleracea [Burgos 2004a]
- 0.09 mM for 5-phospho-D-ribonohydroxamic acid (pH 7.5, 37°C, RpiB, substrate is D-ribose 5-phosphate); Escherichia coli [Mariano 2009]
- 0.11 mM for N-(5-phospho-D-ribonoyl)-methylamine (pH 7.5, 37°C, RpiB, substrate is D-ribose 5-phosphate); Mycobacterium tuberculosis [Mariano 2009]
- 0.18 mM for N-(5-phospho-D-ribonoyl)-methylamine (pH 7.5, 37°C, RpiB, substrate is D-ribose 5-phosphate); Escherichia coli [Mariano 2009]
- 0.26 mM for 5-phospho-D-ribonohydroxamic acid (pH 7.5, 37°C, RpiB, substrate is D-ribose 5-phosphate); Mycobacterium tuberculosis [Mariano 2009]
- 0.34 mM for N-(5-phospho-D-ribonoyl)-glycine (pH 7.5, 37°C, RpiB, substrate is D-ribose 5-phosphate); Mycobacterium tuberculosis [Mariano 2009]
- 0.4 mM for 5-deoxy-5-phospho-D-ribonohydroxamic acid; Mycobacterium tuberculosis [Burgos 2005]
- 0.43 mM for 5-phospho-D-ribonohydroxamic acid (pH 7.5, 37°C, RpiB, substrate is D-allose 5-phosphate); Escherichia coli [Mariano 2009]
- 0.7 mM for arabinose 5-phosphate (pH 8.0, 25°C); Spinacia oleracea [Jung 2000]
- 0.89 mM for D-arabinose 5-phosphate (50°C, pH 7.5); Thermus thermophilus [Hamada 2003]
- 1.2 mM for 4-phospho-D-erythronohydroxamic acid (pH 8.4, 25°C); Trypanosoma cruzi [Stern 2007]
- 1.7 mM for 4-phospho-D-erythronate; Mycobacterium tuberculosis [Roos 2005]
- 1.8 mM for 4-phospho-D-erythronohydrazide (25°C, pH 7.5); Spinacia oleracea [Burgos 2004b]
- 1.9 mM for N-(5-phospho-D-ribonoyl)-hydrazine (pH 7.5, 37°C, RpiB, substrate is D-allose 5-phosphate); Escherichia coli [Mariano 2009]
- 130 mM for phosphate; Mycobacterium tuberculosis [Roos 2004]
- 15 mM for D-Allose 6-phosphate (in 50 mM Tris-HCl (pH 7.6), 150 mM NaCl and 5 mM MESNA, at 30°C); Trypanosoma cruzi [Stern 2011]
- 2.5 mM for 4-phospho-D-erythronamide (25°C, pH 7.5); Spinacia oleracea [Burgos 2004b]
- 4 mM for Xylulose 5-phosphate (pH 8.0, 25°C); Spinacia oleracea [Jung 2000]
- 6.2 mM for 5-deoxy-5-phospho-D-ribonohydroxamic acid; Spinacia oleracea [Burgos 2005]
- 7.9 mM for phosphate (pH 8.0, 25°C); Spinacia oleracea [Jung 2000]
- 8 mM for phosphate; Escherichia coli [Zhang 2003]

IC50:
- IC50 values of 5-phospho-D-ribonohydroxamic acid and 4-phospho-D-erythronhydrazide are above 10 mM; Trypanosoma cruzi [Stern 2007]
- 0.031 mM for 5-phospho-D-ribonate (pH 7.5, 37°C, RpiB, substrate is D-ribose 5-phosphate); Mycobacterium tuberculosis [Mariano 2009]
- 0.17 mM for 5-phospho-D-ribonohydroxamic acid (pH 7.5, 37°C, RpiB, substrate is D-ribose 5-phosphate); Escherichia coli [Mariano 2009]
- 0.19 mM for N-(5-phospho-D-ribonoyl)-methylamine (pH 7.5, 37°C, RpiB, substrate is D-ribose 5-phosphate); Mycobacterium tuberculosis [Mariano 2009]
- 0.2 mM for 5-phospho-D-ribonamide (pH 7.5, 37°C, RpiB, substrate is D-ribose 5-phosphate); Escherichia coli [Mariano 2009]
- 0.22 mM for 5-phospho-D-ribonamide (pH 7.5, 37°C, RpiB, substrate is D-ribose 5-phosphate); Mycobacterium tuberculosis [Mariano 2009]
- 0.35 mM for N-(5-phospho-D-ribonoyl)-methylamine (pH 7.5, 37°C, RpiB, substrate is D-allose 5-phosphate); Escherichia coli [Mariano 2009]
- 0.36 mM for N-(5-phospho-D-ribonoyl)-methylamine (pH 7.5, 37°C, RpiB, substrate is D-ribose 5-phosphate); Escherichia coli [Mariano 2009]
- 0.44 mM for 5-phospho-D-ribonohydroxamic acid (pH 7.5, 37°C, RpiB, substrate is D-ribose 5-phosphate); Mycobacterium tuberculosis [Mariano 2009]
- 0.57 mM for N-(5-phospho-D-ribonoyl)-glycine (pH 7.5, 37°C, RpiB, substrate is D-ribose 5-phosphate); Mycobacterium tuberculosis [Mariano 2009]
- 0.62 mM for 5-phospho-D-ribonohydroxamic acid (pH 7.5, 37°C, RpiB, substrate is D-allose 5-phosphate); Escherichia coli [Mariano 2009]
- 0.7 mM for 4-phospho-D-erythronohydroxamic acid (pH 8.4, 25°C); Trypanosoma cruzi [Stern 2007]
- 1 mM for N-(5-phospho-D-ribonoyl)-hydrazine (pH 7.5, 37°C, RpiB, substrate is D-ribose 5-phosphate); Mycobacterium tuberculosis [Mariano 2009]
- 1.31 mM for 5-phospho-D-ribonate (pH 7.5, 37°C, RpiB, substrate is D-ribose 5-phosphate); Escherichia coli [Mariano 2009]
- 1.33 mM for 5-phospho-D-ribonamide (pH 7.5, 37°C, RpiB, substrate is D-allose 5-phosphate); Escherichia coli [Mariano 2009]
- 1.42 mM for N-(5-phospho-D-ribonoyl)-gamma-aminobutanoate (pH 7.5, 37°C, RpiB, substrate is D-ribose 5-phosphate); Mycobacterium tuberculosis [Mariano 2009]
- 1.6 mM for N-(5-phospho-D-ribonoyl)-gamma-aminobutanoate (pH 7.5, 37°C, RpiB, substrate is D-allose 5-phosphate); Escherichia coli [Mariano 2009]
- 2 mM for D-Allose 6-phosphate (in 50 mM Tris-HCl, pH 7.5, at 37°C); Mycobacterium tuberculosis [Roos 2008]
- 2 mM for N-(5-phospho-D-ribonoyl)-gamma-aminobutanoate (pH 7.5, 37°C, RpiB, substrate is D-ribose 5-phosphate); Escherichia coli [Mariano 2009]
- 5 mM for 4-phospho-D-erythronate (pH 8.4, 25°C); Trypanosoma cruzi [Stern 2007]
- 6.3 mM for D-allulose 6-phosphate (in 50 mM Tris-HCl, pH 7.5, at 37°C); Mycobacterium tuberculosis [Roos 2008]
- 9 mM for N-(5-phospho-D-ribonoyl)-glycine (pH 7.5, 37°C, RpiB, substrate is D-ribose 5-phosphate); Escherichia coli [Mariano 2009]

KM:
- dramatic increase of Km-value at temperatures above 80°C; Pyrococcus horikoshii [Ishikawa 2002]
- kinetics with aldose and ketose substrates, recombinant enzyme, overview; Acetivibrio thermocellus [Yoon 2009]
- 0.015 mM for D-ribulose 5-phosphate (pH 7.5, 65°C, recombinant enzyme); Acetivibrio thermocellus [Yoon 2009]
- 0.017 mM for D-ribose 5-phosphate (pH 7.5, 65°C, recombinant enzyme); Acetivibrio thermocellus [Yoon 2009]
- 0.108 mM for D-ribose 5-phosphate; Cyberlindnera jadinii [Horitsu 1976]
- 0.16 mM for D-ribose 5-phosphate (enzyme form III); Cyberlindnera jadinii [Horitsu 1978]
- 0.17 mM for D-ribose 5-phosphate (50°C, pH 6.0, mutant enzyme D85N); Pyrococcus horikoshii [Ishikawa 2002]
- 0.43 mM for D-ribose 5-phosphate; Rhodospirillum rubrum [Noltmann 1972]
- 0.52 mM for D-ribose-5-phosphate (pH 8.0, 25°C, mutant enzyme D90A); Spinacia oleracea [Jung 2000]
- 0.56 mM for D-ribose-5-phosphate (pH 8.0, 25°C, mutant enzyme D87A); Spinacia oleracea [Jung 2000]
- 0.63 mM for D-ribose-5-phosphate (pH 8.0, 25°C, wild-type enzyme); Spinacia oleracea [Jung 2000]
- 0.66 mM for D-ribulose 5-phosphate; Pisum sativum [Skrukrud 1991b]
- 0.67 mM for D-ribose 5-phosphate (enzyme form II); Cyberlindnera jadinii [Horitsu 1978]
- 0.74 mM for D-ribose 5-phosphate; Saccharomyces cerevisiae [Noltmann 1972]
- 0.77 mM for D-ribose 5-phosphate (enzyme form I); Cyberlindnera jadinii [Horitsu 1978]
- 0.83 mM for D-ribose 5-phosphate (ribosephosphate isomerase B); Escherichia coli [Essenberg 1975]
- 0.88 mM for D-ribose 5-phosphate; Pisum sativum [Skrukrud 1991b]
- 1 mM for D-ribose 5-phosphate (in 50 mM Tris-HCl, pH 7.5, at 37°C); Mycobacterium tuberculosis [Roos 2008]
- 1-2.1 mM for D-ribose 5-phosphate (at 80°C and pH 7.0); Thermotoga maritima [Sun 2012]
- 1.17 mM for D-ribose 5-phosphate (50°C, pH 6.0, wild-type enzyme); Pyrococcus horikoshii [Ishikawa 2002]
- 1.17 mM for D-ribose-5-phosphate (pH 8.0, 25°C, mutant enzyme E91A); Spinacia oleracea [Jung 2000]
- 1.4 mM for D-ribulose 5-diphosphate (wild-type, pH 8.4, 25°C); Trypanosoma cruzi [Stern 2007]
- 1.63 mM for D-ribose 5-phosphate; Thermus thermophilus [Hamada 2003]
- 1.8 mM for D-ribose 5-phosphate; Klebsiella aerogenes, Mycobacterium tuberculosis [Noltmann 1972, Roos 2005]
- 10 mM for D-Ribose 5-diphosphate (mutant H138A, pH 8.4, 25°C); Trypanosoma cruzi [Stern 2007]
- 106 mM for D-allose (in 50 mM Tris-HCl buffer (pH 7.5), at 65°C); Acetivibrio thermocellus [Yoon 2009]
- 110 mM for D-ribose (pH 8.0 and 70°C); Thermotoga maritima [Yeom 2010b]
- 125 mM for L-tagatose (in 50 mM Tris-HCl buffer (pH 7.5), at 65°C); Acetivibrio thermocellus [Yoon 2009]
- 130 mM for D-allose (pH 8.0 and 70°C); Thermotoga maritima [Yeom 2010b]
- 15 mM for D-ribulose 5-phosphate (in 50 mM Tris-HCl buffer (pH 7.5), at 65°C); Acetivibrio thermocellus [Yoon 2009]
- 17 mM for D-ribose 5-phosphate (in 50 mM Tris-HCl buffer (pH 7.5), at 65°C); Acetivibrio thermocellus [Yoon 2009]
- 173 mM for L-ribose (in 50 mM Tris-HCl buffer (pH 7.5), at 65°C); Acetivibrio thermocellus [Yoon 2009]
- 190 mM for L-talose (pH 8.0 and 70°C); Thermotoga maritima [Yeom 2010b]
- 2 mM for D-Ribose 5-diphosphate (mutant H102A, pH 8.4, 25°C); Trypanosoma cruzi [Stern 2007]
- 2 mM for D-ribose 5-phosphate; Bos taurus [Domagk 1975a]
- 2-3 mM for D-Ribose 5-diphosphate (muant H11A, pH 8.4, 25°C); Trypanosoma cruzi [Stern 2007]
- 2.2 mM for D-ribose 5-phosphate; Homo sapiens [Noltmann 1972]
- 2.39 mM for D-ribose 5-phosphate (50°C, pH 6.0, mutant enzyme D168N); Pyrococcus horikoshii [Ishikawa 2002]
- 2.5 mM for D-ribose 5-phosphate; Cyberlindnera jadinii [Domagk 1973, Domagk 1975b]
- 2.5 mM for D-ribulose 5-diphosphate (mutant H102A, pH 8.4, 25°C); Trypanosoma cruzi [Stern 2007]
- 2.51 mM for D-ribose 5-phosphate (wild-type, pH 7.5, 22°C); Leishmania donovani [Kaur 2016]
- 2.59 mM for D-ribose 5-phosphate (mutant Y46F, pH 7.5, 22°C); Leishmania donovani [Kaur 2016]
- 2.6 mM for D-ribose 5-phosphate (calf spleen); Bos taurus [Kiely 1973]
- 2.7 mM for D-ribose 5-phosphate; Echinococcus granulosus [Noltmann 1972]
- 2.8 mM for D-ribose 5-phosphate; Pediococcus pentosaceus [Noltmann 1972]
- 232 mM for D-talose (in 50 mM Tris-HCl buffer (pH 7.5), at 65°C); Acetivibrio thermocellus [Yoon 2009]
- 270 mM for D-ribose (pH 7.5 and 40°C); Clostridioides difficile [Yeom 2010b]
- 270 mM for D-ribose (pH 7.5, 40°C); Clostridioides difficile [Yeom 2010a]
- 3.1 mM for D-ribose 5-phosphate; Escherichia coli [Zhang 2003]
- 3.3 mM for D-ribose 5-phosphate; Spinacia oleracea [Woodruff 1979]
- 3.4 mM for D-ribose 5-phosphate (mutant H11N, pH 7.5, 22°C); Leishmania donovani [Kaur 2016]
- 3.7 mM for D-ribose 5-phosphate; Mycobacterium tuberculosis [Roos 2004]
- 30 mM for D-ribose 5-phosphate (pH 7.5 and 40°C); Clostridioides difficile [Yeom 2010b]
- 30 mM for D-ribose 5-phosphate (pH 7.5, 40°C); Clostridioides difficile [Yeom 2010a]
- 319 mM for L-ribulose (in 50 mM Tris-HCl buffer (pH 7.5), at 65°C); Acetivibrio thermocellus [Yoon 2009]
- 34 mM for D-ribulose (in 50 mM Tris-HCl buffer (pH 7.5), at 65°C); Acetivibrio thermocellus [Yoon 2009]
- 37 mM for D-ribose 5-phosphate (pH 8.0 and 70°C); Thermotoga maritima [Yeom 2010b]
- 37 mM for L-talose (in 50 mM Tris-HCl buffer (pH 7.5), at 65°C); Acetivibrio thermocellus [Yoon 2009]
- 4 mM for D-Ribose 5-diphosphate (wild-type, pH 8.4, 25°C); Trypanosoma cruzi [Stern 2007]
- 4.3 mM for D-ribose 5-phosphate (mutant P47A, pH 7.5, 22°C); Leishmania donovani [Kaur 2016]
- 4.4 mM for D-ribose 5-phosphate (ribosephosphate isomerase A); Escherichia coli [Essenberg 1975]
- 4.41 mM for D-ribose-5-phosphate (pH 8.0, 25°C, mutant enzyme K100A); Spinacia oleracea [Jung 2000]
- 4.6 mM for D-ribose 5-phosphate; Spinacia oleracea [Noltmann 1972]
- 43 mM for D-psicose (mutant enzyme R132E, pH 7.5, 80°C); Acetivibrio thermocellus [Yeom 2011]
- 44 mM for D-ribose (in 50 mM Tris-HCl buffer (pH 7.5), at 65°C); Acetivibrio thermocellus [Yoon 2009]
- 46 mM for D-psicose (mutant enzyme R132D, pH 7.5, 80°C); Acetivibrio thermocellus [Yeom 2011]
- 460 mM for D-allose (pH 7.5 and 40°C); Clostridioides difficile [Yeom 2010b]
- 460 mM for D-allose (pH 7.5, 40°C); Clostridioides difficile [Yeom 2010a]
- 5 mM for D-ribulose 5-phosphate (in 50 mM Tris-HCl (pH 7.6), 150 mM NaCl and 5 mM MESNA, at 30°C); Trypanosoma cruzi [Stern 2011]
- 5-20 mM for L-talose (pH 7.5 and 40°C); Clostridioides difficile [Yeom 2010b]
- 5-20 mM for L-talose (pH 7.5, 40°C); Clostridioides difficile [Yeom 2010a]
- 5.1 mM for D-ribose 5-phosphate (50°C, pH 6.0, mutant enzyme K125A); Pyrococcus horikoshii [Ishikawa 2002]
- 53 mM for D-psicose (in 50 mM Tris-HCl buffer (pH 7.5), at 65°C); Acetivibrio thermocellus [Yoon 2009]
- 53 mM for D-psicose (mutant enzyme R132K, pH 7.5, 80°C); Acetivibrio thermocellus [Yeom 2011]
- 53 mM for D-psicose (wild type enzyme, pH 7.5, 80°C); Acetivibrio thermocellus [Yeom 2011]
- 54 mM for D-psicose (mutant enzyme R132Q, pH 7.5, 80°C); Acetivibrio thermocellus [Yeom 2011]
- 56 mM for D-psicose (mutant enzyme R132A, pH 7.5, 80°C); Acetivibrio thermocellus [Yeom 2011]
- 6.5 mM for D-ribose 5-phosphate (ox muscle); Bos taurus [Kiely 1973]
- 64 mM for D-psicose (at pH 8.0 and 75°C); Pseudothermotoga lettingae [Feng 2013]
- 7.13 mM for D-ribose 5-phosphate (50°C, pH 6.0, mutant enzyme R100A); Pyrococcus horikoshii [Ishikawa 2002]
- 7.6 mM for D-ribose 5-phosphate (at 60°C and pH 7.0); Thermotoga maritima [Sun 2012]
- 78 mM for D-psicose (mutant enzyme R132I, pH 7.5, 80°C); Acetivibrio thermocellus [Yeom 2011]
- 8.14 mM for D-ribose 5-phosphate (mutant H138N, pH 7.5, 22°C); Leishmania donovani [Kaur 2016]
- 9.1-10.2 mM for D-ribose 5-phosphate (calf liver); Bos taurus [Kiely 1973]
- 98 mM for L-allose (in 50 mM Tris-HCl buffer (pH 7.5), at 65°C); Acetivibrio thermocellus [Yoon 2009]

kcat:
- 0.0421 s-1 for D-ribose-5-phosphate (pH 8.0, 25°C, mutant enzyme D87A); Spinacia oleracea [Jung 2000]
- 0.116 s-1 for D-psicose (at pH 8.0 and 75°C); Pseudothermotoga lettingae [Feng 2013]
- 1 s-1 for D-Ribose 5-diphosphate (mutant H102A, pH 8.4, 25°C); Trypanosoma cruzi [Stern 2007]
- 10 s-1 for D-Ribose 5-diphosphate (mutant H138A, pH 8.4, 25°C); Trypanosoma cruzi [Stern 2007]
- 10.7 s-1 for D-ribulose 5-diphosphate (mutant H102A, pH 8.4, 25°C); Trypanosoma cruzi [Stern 2007]
- 1070 s-1 for D-ribose 5-phosphate (50°C, pH 7.5); Thermus thermophilus [Hamada 2003]
- 1072 s-1 for D-ribose 5-phosphate (50°C, pH 7.5); Thermus thermophilus [Hamada 2003]
- 11 s-1 for D-ribose 5-phosphate (mutant H138N, pH 7.5, 22°C); Leishmania donovani [Kaur 2016]
- 11880 s-1 for D-ribose (in 50 mM Tris-HCl buffer (pH 7.5), at 65°C); Acetivibrio thermocellus [Yoon 2009]
- 119 s-1 for D-talose (in 50 mM Tris-HCl buffer (pH 7.5), at 65°C); Acetivibrio thermocellus [Yoon 2009]
- 1192 s-1 for D-ribose 5-phosphate (at 80°C and pH 7.0); Thermotoga maritima [Sun 2012]
- 12 s-1 for D-Ribose 5-diphosphate (wild-type, pH 8.4, 25°C); Trypanosoma cruzi [Stern 2007]
- 120 s-1 for D-ribose 5-phosphate; Mycobacterium tuberculosis [Roos 2004]
- 13.2 s-1 for D-ribose-5-phosphate (pH 8.0, 25°C, mutant enzyme D90A); Spinacia oleracea [Jung 2000]
- 1340 s-1 for L-talose (pH 8.0 and 70°C); Thermotoga maritima [Yeom 2010b]
- 13420 s-1 for L-talose (in 50 mM Tris-HCl buffer (pH 7.5), at 65°C); Acetivibrio thermocellus [Yoon 2009]
- 140 s-1 for D-allose (pH 8.0 and 70°C); Thermotoga maritima [Yeom 2010b]
- 140 s-1 for L-talose (pH 7.5 and 40°C); Clostridioides difficile [Yeom 2010b]
- 140 s-1 for L-talose (pH 7.5, 40°C); Clostridioides difficile [Yeom 2010a]
- 1506 s-1 for L-allose (in 50 mM Tris-HCl buffer (pH 7.5), at 65°C); Acetivibrio thermocellus [Yoon 2009]
- 151 s-1 for D-ribose 5-phosphate (50°C, pH 6.0, mutant enzyme K125A); Pyrococcus horikoshii [Ishikawa 2002]
- 15100 s-1 for D-ribose 5-phosphate (pH 7.5 and 40°C); Clostridioides difficile [Yeom 2010b]
- 15100 s-1 for D-ribose 5-phosphate (pH 7.5, 40°C); Clostridioides difficile [Yeom 2010a]
- 160 s-1 for D-ribose (pH 7.5 and 40°C); Clostridioides difficile [Yeom 2010b]
- 160 s-1 for D-ribose (pH 7.5, 40°C); Clostridioides difficile [Yeom 2010a]
- 17 s-1 for L-ribulose (in 50 mM Tris-HCl buffer (pH 7.5), at 65°C); Acetivibrio thermocellus [Yoon 2009]
- 177 s-1 for D-ribose 5-phosphate (50°C, pH 6.0, mutant enzyme R100A); Pyrococcus horikoshii [Ishikawa 2002]
- 18 s-1 for D-ribose 5-phosphate (mutant P47A, pH 7.5, 22°C); Leishmania donovani [Kaur 2016]
- 1822 s-1 for L-tagatose (in 50 mM Tris-HCl buffer (pH 7.5), at 65°C); Acetivibrio thermocellus [Yoon 2009]
- 1962 s-1 for D-psicose (mutant enzyme R132K, pH 7.5, 80°C); Acetivibrio thermocellus [Yeom 2011]
- 2-8 s-1 for D-ribulose 5-phosphate (in 50 mM Tris-HCl (pH 7.6), 150 mM NaCl and 5 mM MESNA, at 30°C); Trypanosoma cruzi [Stern 2011]
- 2.5-4 s-1 for D-ribose-5-phosphate (pH 8.0, 25°C, mutant enzyme K100A); Spinacia oleracea [Jung 2000]
- 2.54 s-1 for D-ribose-5-phosphate (pH 8.0, 25°C, mutant enzyme K100A); Spinacia oleracea [Jung 2000]
- 200 s-1 for D-allose (pH 7.5 and 40°C); Clostridioides difficile [Yeom 2010b]
- 200 s-1 for D-allose (pH 7.5, 40°C); Clostridioides difficile [Yeom 2010a]
- 20000 s-1 for D-ribose 5-phosphate (pH 8.0 and 70°C); Thermotoga maritima [Yeom 2010b]
- 2100 s-1 for D-ribose 5-phosphate; Escherichia coli [Zhang 2003]
- 2211 s-1 for D-psicose (mutant enzyme R132I, pH 7.5, 80°C); Acetivibrio thermocellus [Yeom 2011]
- 2335 s-1 for D-psicose (mutant enzyme R132Q, pH 7.5, 80°C); Acetivibrio thermocellus [Yeom 2011]
- 2347 s-1 for D-psicose (in 50 mM Tris-HCl buffer (pH 7.5), at 65°C); Acetivibrio thermocellus [Yoon 2009]
- 2347 s-1 for D-psicose (wild type enzyme, pH 7.5, 80°C); Acetivibrio thermocellus [Yeom 2011]
- 25 s-1 for D-ribose 5-phosphate (mutant Y46F, pH 7.5, 22°C); Leishmania donovani [Kaur 2016]
- 2580 s-1 for D-psicose (mutant enzyme R132A, pH 7.5, 80°C); Acetivibrio thermocellus [Yeom 2011]
- 2674 s-1 for D-psicose (mutant enzyme R132D, pH 7.5, 80°C); Acetivibrio thermocellus [Yeom 2011]
- 2682 s-1 for D-allose (in 50 mM Tris-HCl buffer (pH 7.5), at 65°C); Acetivibrio thermocellus [Yoon 2009]
- 2743 s-1 for D-psicose (mutant enzyme R132E, pH 7.5, 80°C); Acetivibrio thermocellus [Yeom 2011]
- 29 s-1 for D-ribose 5-phosphate (wild-type, pH 7.5, 22°C); Leishmania donovani [Kaur 2016]
- 312 s-1 for D-ribose 5-phosphate (50°C, pH 6.0, mutant enzyme D168N); Pyrococcus horikoshii [Ishikawa 2002]
- 32 s-1 for D-ribose 5-phosphate (mutant H11N, pH 7.5, 22°C); Leishmania donovani [Kaur 2016]
- 320 s-1 for D-ribose 5-phosphate (50°C, pH 6.0, wild-type enzyme); Pyrococcus horikoshii [Ishikawa 2002]
- 322 s-1 for L-ribose (in 50 mM Tris-HCl buffer (pH 7.5), at 65°C); Acetivibrio thermocellus [Yoon 2009]
- 3440 s-1 for D-ribose-5-phosphate (pH 8.0, 25°C, wild-type enzyme); Spinacia oleracea [Jung 2000]
- 39530 s-1 for D-ribulose 5-phosphate (in 50 mM Tris-HCl buffer (pH 7.5), at 65°C); Acetivibrio thermocellus [Yoon 2009]
- 39530 s-1 for D-ribulose 5-phosphate (pH 7.5, 65°C, recombinant enzyme); Acetivibrio thermocellus [Yoon 2009]
- 4.7 s-1 for D-ribulose 5-diphosphate (wild-type, pH 8.4, 25°C); Trypanosoma cruzi [Stern 2007]
- 47 s-1 for D-ribose 5-phosphate (in 50 mM Tris-HCl, pH 7.5, at 37°C); Mycobacterium tuberculosis [Roos 2008]
- 50 s-1 for D-ribulose 5-phosphate (50°C, pH 6.0, wild-type enzyme); Pyrococcus horikoshii [Ishikawa 2002]
- 500 s-1 for D-ribose (pH 8.0 and 70°C); Thermotoga maritima [Yeom 2010b]
- 52000 s-1 for D-ribose 5-phosphate (in 50 mM Tris-HCl buffer (pH 7.5), at 65°C); Acetivibrio thermocellus [Yoon 2009]
- 52000 s-1 for D-ribose 5-phosphate (pH 7.5, 65°C, recombinant enzyme); Acetivibrio thermocellus [Yoon 2009]
- 540 s-1 for D-ribose 5-phosphate (at 60°C and pH 7.0); Thermotoga maritima [Sun 2012]
- 625 s-1 for D-ribose 5-phosphate (93°C, pH 6, wild-type enzyme); Pyrococcus horikoshii [Ishikawa 2002]
- 8.3 s-1 for D-ribose 5-phosphate (50°C, pH 6.0, mutant enzyme D85N); Pyrococcus horikoshii [Ishikawa 2002]
- 9193 s-1 for D-ribulose (in 50 mM Tris-HCl buffer (pH 7.5), at 65°C); Acetivibrio thermocellus [Yoon 2009]
- 946 s-1 for D-ribose-5-phosphate (pH 8.0, 25°C, mutant enzyme E91A); Spinacia oleracea [Jung 2000]
- 97 s-1 for D-Ribose 5-diphosphate (muant H11A, pH 8.4, 25°C); Trypanosoma cruzi [Stern 2007]

References:
[Noltmann 1972] Noltmann, E.A. Aldose-ketose isomerases (1972), The Enzymes, 3rd Ed. (Boyer, P. D. , ed. ), 6, 271-354.
[Kiely 1973] Kiely, M.E.; Stuart, A.L.; Wood, T. Partial purification and kinetic properties of ribose-5-phosphate ketol-isomerase and ribulose-5-phosphate 3-epimerase from various sources (1973), Biochim. Biophys. Acta, 293, 534-541.
[Domagk 1973] Domagk, G.F.; Doering, K.M.; Chilla, R. Purification and properties of ribose-phosphate isomerase from Candida utilis (1973), Eur. J. Biochem., 38, 259-264.
[Domagk 1984] Domagk, G.F.; Alexander, W.R.; Doering, K.M. Purification and properties of ribosephosphate isomerase from skeletal muscle (1984), Hoppe-Seyler's Z. Physiol. Chem., 355, 781-786.
[Essenberg 1975] Essenberg, M.K.; Cooper, R.A. Two ribose-5-phosphate isomerases from Escherichia coli K12: partial characterization of the enzymes and consideration of their possible physiological roles (1975), Eur. J. Biochem., 55, 323-332.
[Domagk 1975a] Domagk, G.F.; Alexander, W.R. D-Ribose-5-phosphate isomerase from skeletal muscle (1975), Methods Enzymol., 41A, 424-426.
[Domagk 1975b] Domagk, G.F.; Doering, K.M. D-Ribose-5-phosphate isomerase from Candida utilis (1975), Methods Enzymol., 41B, 427-429.
[Horitsu 1976] Horitsu, H.; Sasaki, I.; Kikuchi, T.; Suzuki, H.; Sumida, M.; Tomoyeda, M. Purification, properties and structure of ribose 5-phosphate ketol isomerase from Candida utilis (1976), Agric. Biol. Chem., 40, 257-264.
[Middaugh 1976] Middaugh, C.R.; MacElroy, R.D. The effect of temperature on ribose-5-phosphate isomerase from mesophile Thiobacillus thioparus, and a thermophile, Bacillus caldolyticus (1976), J. Biochem., 79, 1331-1344.
[Horitsu 1978] Horitsu, H.; Sumida, M.; Banno, Y.; Tomoyeda, M. Three forms of Candida utilis ribose 5-phosphate ketol isomerase (1978), Agric. Biol. Chem., 42, 2195-2201.
[Woodruff 1979] Woodruff, W.W.; Wolfenden, R. Inhibition of ribose-5-phosphate isomerase by 4-phosphoerythronate (1979), J. Biol. Chem., 254, 5866-5867.
[MacElroy 1982] MacElroy, R.D.; Middaugh, C.R. Bacterial ribosephosphate isomerase (1982), Methods Enzymol., 89, 571-579.
[Skrukrud 1991b] Skrukrud, C.L.; Gordon, I.M.; Dorwin, S.; Yuan, X.H.; Johansson, G.; Anderson, L.E. Purification and characterization of pea chloroplastic phosphoriboseisomerase (1991), Plant Physiol., 97, 730-735.
[Sudhakar 1997] Sudhakar, C.; Ramanjulu, S.; Srenivasuklu Reddy, P.; Veeranjaneyulu, K. Response of some Calvin cycle enzymes subjected to salinity shock in vitro (1997), Indian J. Exp. Biol., 35, 665-667.
[Jung 2000] Jung, C.H.; Hartman, F.C.; Lu, T.Y.S.; Larimer, F.W. D-Ribose-5-phosphate isomerase from spinach: heterologous overexpression, purification, characterization, and site-directed mutagenesis of the recombinant enzyme (2000), Arch. Biochem. Biophys., 373, 409-417.
[Hamada 2003] Hamada, K.; Ago, H.; Sugahara, M.; Nodake, Y.; Kuramitsu, S.; Miyano, M. Oxyanion hole-stabilized stereospecific isomerization in ribose-5-phosphate isomerase (Rpi) (2003), J. Biol. Chem., 278, 49183-49190.
[Roos 2004] Roos, A.K.; Andersson, C.E.; Bergfors, T.; Jacobsson, M.; Karlen, A.; Unge, T.; Jones, T.A.; Mowbray, S.L. Mycobacterium tuberculosis ribose-5-phosphate isomerase has a known fold, but a novel active site (2004), J. Mol. Biol., 335, 799-809.
[Ishikawa 2002] Ishikawa, K.; Matsui, I.; Payan, F.; Cambillau, C.; Ishida, H.; Kawarabayasi, Y.; Kikuchi, H.; Roussel, A. A hyperthermostable D-ribose-5-phosphate isomerase from Pyrococcus horikoshii characterization and three-dimensional structure (2002), Structure, 10, 877-886.
[Zhang 2003] Zhang, R.; Andersson, C.E.; Savchenko, A.; Skarina, T.; Evdokimova, E.; Beasley, S.; Arrowsmith, C.H.; Edwards, A.M.; Joachimiak, A.; Mowbray, S.L. Structure of Escherichia coli ribose-5-phosphate isomerase: a ubiquitous enzyme of the pentose phosphate pathway and the Calvin cycle (2003), Structure, 11, 31-42.
[Roos 2005] Roos, A.K.; Burgos, E.; Ericsson, D.J.; Salmon, L.; Mowbray, S.L. Competitive inhibitors of Mycobacterium tuberculosis ribose-5-phosphate isomerase B reveal new information about the reaction mechanism (2005), J. Biol. Chem., 280, 6416-6422.
[Burgos 2004a] Burgos, E.; Salmon, L. Synthesis and kinetic evaluation of 4-deoxy-4-phosphonomethyl-D-erythronate, the first hydrolytically stable and potent competitive inhibitor of ribose-5-phosphate isomerase (2004), Tetrahedron Lett., 45, 3465-3469.
[Burgos 2004b] Burgos, E.; Salmon, L. Synthesis and evaluation of new 4-phospho-D-erythronic acid derivatives as competitive inhibitors of spinach ribose-5-phosphate isomerase (2004), Tetrahedron Lett., 45, 753-756.
[Burgos 2005] Burgos, E.; Roos, A.K.; Mowbray, S.L.; Salmon, L. Synthesis of 5-deoxy-5-phospho-D-ribonohydroxamic acid: a new competitive and selective inhibitor of type B ribose-5-phosphate isomerase from Mycobacterium tuberculosis (2005), Tetrahedron Lett., 46, 3691-3694.
[Stern 2007] Stern, A.L.; Burgos, E.; Salmon, L.; Cazzulo, J.J. Ribose 5-phosphate isomerase type B from Trypanosoma cruzi: kinetic properties and site-directed mutagenesis reveal information about the reaction mechanism (2007), Biochem. J., 401, 279-285.
[Park 2007] Park, C.S.; Yeom, S.J.; Kim, H.J.; Lee, S.H.; Lee, J.K.; Kim, S.W.; Oh, D.K. Characterization of ribose-5-phosphate isomerase of Clostridium thermocellum producing D-allose from D-psicose (2007), Biotechnol. Lett., 29, 1387-1391.
[Yoon 2009] Yoon, R.Y.; Yeom, S.J.; Kim, H.J.; Oh, D.K. Novel substrates of a ribose-5-phosphate isomerase from Clostridium thermocellum (2009), J. Biotechnol., 139, 26-32.
[Roos 2008] Roos, A.K.; Mariano, S.; Kowalinski, E.; Salmon, L.; Mowbray, S.L. D-ribose-5-phosphate isomerase B from Escherichia coli is also a functional D-allose-6-phosphate isomerase, while the Mycobacterium tuberculosis enzyme is not (2008), J. Mol. Biol., 382, 667-679.
[Mariano 2009] Mariano, S.; Roos, A.K.; Mowbray, S.L.; Salmon, L. Competitive inhibitors of type B ribose 5-phosphate isomerases: design, synthesis and kinetic evaluation of new D-allose and D-allulose 6-phosphate derivatives (2009), Carbohydr. Res., 344, 869-880.
[Kim 2009] Kim, T.G.; Kwon, T.H.; Min, K.; Dong, M.S.; Park, Y.I.; Ban, C. Crystal structures of substrate and inhibitor complexes of ribose 5-phosphate isomerase A from Vibrio vulnificus YJ016 (2009), Mol. Cells, 27, 99-103.
[Yeom 2011] Yeom, S.J.; Seo, E.S.; Kim, Y.S.; Oh, D.K. Increased D-allose production by the R132E mutant of ribose-5-phosphate isomerase from Clostridium thermocellum (2011), Appl. Microbiol. Biotechnol., 89, 1859-1866.
[Stern 2011] Stern, A.L.; Naworyta, A.; Cazzulo, J.J.; Mowbray, S.L. Structures of type B ribose 5-phosphate isomerase from Trypanosoma cruzi shed light on the determinants of sugar specificity in the structural family (2011), FEBS J., 278, 793-808.
[Park 2011] Park, C.; Yeom, S.; Lim, Y.; Kim, Y.; Oh, D. Substrate specificity of a recombinant ribose-5-phosphate isomerase from Streptococcus pneumoniae and its application in the production of l-lyxose and l-tagatose (2011), World J. Microbiol. Biotechnol., 27, 743-750.
[Yeom 2010a] Yeom, S.; Kim, B.; Park, C.; Oh, D. Substrate specificity of ribose-5-phosphate isomerases from Clostridium difficile and Thermotoga maritima (2010), Biotechnol. Lett., 32, 829-835.
[Feng 2013] Feng, Z.; Mu, W.; Jiang, B. Characterization of ribose-5-phosphate isomerase converting D-psicose to D-allose from Thermotoga lettingae TMO (2013), Biotechnol. Lett., 35, 719-724.
[Edwards 2011] Edwards, T.E.; Abramov, A.B.; Smith, E.R.; Baydo, R.O.; Leonard, J.T.; Leibly, D.J.; Thompkins, K.B.; Clifton, M.C.; Gardberg, A.S.; Staker, B.L.; Van Voorhis, W.C.; Myler, P.J.; Stewart, L.J. Structural characterization of a ribose-5-phosphate isomerase B from the pathogenic fungus Coccidioides immitis (2011), BMC Struct. Biol., 11, 39.
[Sun 2012] Sun, F.; Zhang, X.Z.; Myung, S.; Zhang, Y.H. Thermophilic Thermotoga maritima ribose-5-phosphate isomerase RpiB: optimized heat treatment purification and basic characterization (2012), Protein Expr. Purif., 82, 302-307.
[Yeom 2010b] Yeom, S.; Kim, B.; Park, C.; Oh, D. Substrate specificity of ribose-5-phosphate isomerases from Clostridium difficile and Thermotoga maritima (2010), Biotechnol. Lett., 32, 829-835 .
[de V. C. Sinatti 2017] de V. C. Sinatti, V.; R. Baptista, L.; Alves-Ferreira, M.; Dardenne, L.; HermÃxadnio Martins da Silva, J.; Guimarães, A. In silico identification of inhibitors of ribose 5-phosphate isomerase from Trypanosoma cruzi using ligand and structure based approaches (2017), J. Mol. Graph. Model., 77, 168-180 .
[Kaur 2016] Kaur, P.; Tripathi, N.; Desale, J.; Neelagiri, S.; Yadav, S.; Bharatam, P.; Singh, S. Mutational and structural analysis of conserved residues in ribose-5-phosphate isomerase B from Leishmania donovani Role in substrate recognition and conformational stability (2016), PLoS ONE, 11, e0150764 .